Candidate Homo sapiens genes, from OCR of the figure and alias matching: NHS, PC, PAH, DHFR, ADO

Caption: Tetrahydrofolate (THF) synthesis, C1 metabolism, and triacylglycerol (TAG) biosynthesis in plant cells. (A) Scheme representing phosphatidylcholine (PC) and TAG biosynthesis pathways, and the interconversion between PC and TAG. CDP-Chol, CDP-choline; LysoPC, lyso-phosphatidylcholine; PtdMMEtA, phosphatidylmonomethylethanolamine; G3P, glycerol-3-Pi. PEAMT, phosphoethanolamine N-methyltransferase; CCT, CTP:Pi-choline cytidylyltransferase; AAPT, DAG:CDP-choline phosphotransferase; GPAT, glycerol-3-Pi acyltransferase; LPAT, lysophosphatidic acid acyltransferase; PAH, phosphatidic acid hydrolase; DGK, diacylglycerol kinase; NPC, non-specific phospholipase C; PDCT, phosphatidylcholine:diacylglycerol cholinephosphotransferase; DGAT, diacylglycerol acyltransferase; PDAT, phospholipid diacylglycerol acyltransferase; LPCAT, lyso-phosphatidylcholine acyltransferase; PLMT, phospholipid N-methyltransferase. (B) The pathway of THF synthesis and the methyl cycle. In bikont organisms (such as plants) dihydrofolate reductase (DHFR) is a bifunctional enzyme, supporting both DHFR and thymidylate synthase (TS) activities, whereas in unikont organisms (such as animals) DHFR is mono-functional. Methotrexate (MTX) is a structural analog of DHF that specifically inhibits the DHFR domain. Inhibition of the DHR domain impairs cell division and the methyl cycle activity (methylation reactions). Methyl groups are transferred from methionine (Met) to an acceptor X via AdoMet, the universal methyl donor, and then Met is regenerated from serine and THF. H2Pterin, dihydropterin; Glu, glutamate; H2Folate or DHF, dihydrofolate; H4Folate or THF, tetrahydrofolate; CH2-THF, methylenetetrahydrofolate. CH3-THF, methyltetrahydrofolate; AdoMet, S-adenosylmethionine; AdoHcy, S-adenosylhomocysteine; Ado, adenosine; Ser, serine; Gly, glycine. (C) The synthesis of Pi-choline from Pi-ethanolamine. Pi-choline is the precursor of PC. Methyltransferases such as PEAMT are controlled by the AdoMet/AdoHcy ratio. Pi-Chol, Pi-choline; Pi-EtA, Pi-ethanolamine.
Paper: C1 Metabolism Inhibition and Nitrogen Deprivation Trigger Triacylglycerol Accumulation in Arabidopsis thaliana Cell Cultures and Highlight a Role of NPC in Phosphatidylcholine-to-Triacylglycerol Pathway. Coline E. Meï, et al. Front Plant Sci. 2016;7:2014. PMC5209388, F1
Pathway figure: Tetrahydrofolate (THF) synthesis, C1 metabolism, and triacylglycerol (TAG) biosynthesis in plant cells
